Relations of Homo sapiens YBX1P10 in Comparative Toxicogenomics Database, through Pathway Commons
This database curates links between chemicals and genes. Its gene-to-gene pairs are inferred by rule, often only because both genes are linked to the same chemical, so the cited papers may not show a direct effect.

YBX1P10 has its expression controlled by NAT10 [PMID 35877022].